Agmatine biosynthesis in Shewanella sp. (strain MR-4)

Class: Amine and polyamine biosynthesis

Sub-pathway: agmatine from L-arginine
Step 1 of 1: Biosynthetic arginine decarboxylase, gene speA (Shewmr4_1557), UniProt Q0HJY2, EC 4.1.1.19
  L-arginine + H(+) = agmatine + CO2 [RHEA:17641]
  Cofactors: Mg(2+), pyridoxal 5'-phosphate
  Evidence for the pathway: by sequence model
